ISG20L2 (interferon stimulated exonuclease gene 20kDa-like 2)
Signalling relations curated in SPIKE. Organism: Homo sapiens.

- Interacts with: PLCG1 [PMID 17474147]; GRB2 [PMID 17474147]; NCK1 [PMID 17474147]; CRK [PMID 17474147]; SRC [PMID 17474147]; EML1 (Y2H) [PMID 16189514, 17145710]; FYN [PMID 17474147]